A lipid-related gene of Caenorhabditis elegans (LIPID MAPS Proteome Database).

Similarity: Belongs to the annexin family.
Similarity: Contains 4 annexin repeats.
Similarity: Contains annexin repeats.
GO function: 1-phosphatidylinositol binding (IDA); calcium-dependent phospholipid binding (IEA); calcium ion binding (IEA); heparan sulfate proteoglycan binding (IDA); heparin binding (IDA); phosphatidylethanolamine binding (IDA); phosphatidylserine binding (IDA)
Domains: Annexin; Annexin repeat, conserved site; Annexin_repeat

This is nex-2, Protein NEX-2 (Caenorhabditis elegans).